# Itga2+Itgb1
Organism: Mus musculus

Ligands in cell-cell communication lists:
Cdh1 (Cadherin-1): listed by Baccin 2020, CellChatDB v2, LIANA mouse consensus; CDH1 signalling; cell-cell contact; membrane ligand; curators' verdict: correct; PMID 12392763, 11413131
Chad (Chondroadherin): listed by CellChatDB v2, LIANA mouse consensus; CHAD signalling; ecm-receptor; KEGG: mmu04512
Col1a1 (Collagen alpha-1(I) chain): listed by CellChatDB v2, LIANA mouse consensus; COLLAGEN signalling; ecm-receptor; KEGG: mmu04512
Col1a2 (Collagen alpha-2(I) chain): listed by CellChatDB v2, LIANA mouse consensus; COLLAGEN signalling; ecm-receptor; KEGG: mmu04512
Col2a1 (Collagen alpha-1(II) chain): listed by CellChatDB v2, LIANA mouse consensus; COLLAGEN signalling; ecm-receptor; KEGG: mmu04512
Col4a1 (Collagen alpha-1(IV) chain): listed by CellChatDB v2, LIANA mouse consensus; COLLAGEN signalling; ecm-receptor; KEGG: mmu04512
Col4a2 (Collagen alpha-2(IV) chain): listed by CellChatDB v2, LIANA mouse consensus; COLLAGEN signalling; ecm-receptor; KEGG: mmu04512
Col4a3 (Collagen alpha-3(IV) chain): listed by CellChatDB v2, LIANA mouse consensus; COLLAGEN signalling; ecm-receptor; KEGG: mmu04512
Col4a4 (Collagen alpha-4(IV) chain): listed by CellChatDB v2, LIANA mouse consensus; COLLAGEN signalling; ecm-receptor; KEGG: mmu04512
Col4a5 (Collagen alpha-5(IV) chain): listed by CellChatDB v2, LIANA mouse consensus; COLLAGEN signalling; ecm-receptor; KEGG: mmu04512
Col4a6: listed by CellChatDB v2, LIANA mouse consensus; COLLAGEN signalling; ecm-receptor; KEGG: mmu04512
Col6a1 (Collagen alpha-1(VI) chain): listed by CellChatDB v2, LIANA mouse consensus; COLLAGEN signalling; ecm-receptor; KEGG: mmu04512
Col6a2 (Collagen alpha-2(VI) chain): listed by CellChatDB v2, LIANA mouse consensus; COLLAGEN signalling; ecm-receptor; KEGG: mmu04512
Col6a3: listed by CellChatDB v2, LIANA mouse consensus; COLLAGEN signalling; ecm-receptor; KEGG: mmu04512
Col6a5 (Collagen alpha-5(VI) chain): listed by CellChatDB v2, LIANA mouse consensus; COLLAGEN signalling; ecm-receptor; KEGG: mmu04512
Col6a6 (Collagen alpha-6(VI) chain): listed by CellChatDB v2, LIANA mouse consensus; COLLAGEN signalling; ecm-receptor; KEGG: mmu04512
Col9a1 (Collagen alpha-1(IX) chain): listed by CellChatDB v2, LIANA mouse consensus; COLLAGEN signalling; ecm-receptor; KEGG: mmu04512
Col9a2 (Collagen alpha-2(IX) chain): listed by CellChatDB v2, LIANA mouse consensus; COLLAGEN signalling; ecm-receptor; KEGG: mmu04512
Col9a3: listed by CellChatDB v2, LIANA mouse consensus; COLLAGEN signalling; ecm-receptor; KEGG: mmu04512
Lama1 (Laminin subunit alpha-1): listed by CellChatDB v2, LIANA mouse consensus; LAMININ signalling; ecm-receptor; KEGG: mmu04512
Lama2 (Laminin subunit alpha-2): listed by CellChatDB v2, LIANA mouse consensus; LAMININ signalling; ecm-receptor; KEGG: mmu04512
Lama3 (Laminin subunit alpha-3): listed by CellChatDB v2, LIANA mouse consensus; LAMININ signalling; ecm-receptor; KEGG: mmu04512
Lama4 (Laminin subunit alpha-4): listed by CellChatDB v2, LIANA mouse consensus; LAMININ signalling; ecm-receptor; KEGG: mmu04512
Lama5 (Laminin subunit alpha-5): listed by CellChatDB v2, LIANA mouse consensus; LAMININ signalling; ecm-receptor; KEGG: mmu04512
Lamb1 (Laminin subunit beta-1): listed by CellChatDB v2, LIANA mouse consensus; LAMININ signalling; ecm-receptor; KEGG: mmu04512
Lamb2 (Laminin subunit beta-2): listed by CellChatDB v2, LIANA mouse consensus; LAMININ signalling; ecm-receptor; KEGG: mmu04512
Lamb3 (Laminin subunit beta-3): listed by CellChatDB v2, LIANA mouse consensus; LAMININ signalling; ecm-receptor; KEGG: mmu04512
Lamc1 (Laminin subunit gamma-1): listed by CellChatDB v2, LIANA mouse consensus; LAMININ signalling; ecm-receptor; KEGG: mmu04512
Lamc2 (Laminin subunit gamma-2): listed by CellChatDB v2, LIANA mouse consensus; LAMININ signalling; ecm-receptor; KEGG: mmu04512
Lamc3 (Laminin subunit gamma-3): listed by CellChatDB v2, LIANA mouse consensus; LAMININ signalling; ecm-receptor; KEGG: mmu04512
Col10a1 (Collagen alpha-1(X) chain): listed by LIANA mouse consensus
Col11a1 (Collagen alpha-1(XI) chain): listed by LIANA mouse consensus
Col11a2 (Collagen alpha-2(XI) chain): listed by LIANA mouse consensus
Col12a1 (Collagen alpha-1(XII) chain): listed by LIANA mouse consensus
Col13a1 (Collagen alpha-1(XIII) chain): listed by LIANA mouse consensus
Col14a1 (Collagen alpha-1(XIV) chain): listed by LIANA mouse consensus
Col15a1 (Collagen alpha-1(XV) chain): listed by LIANA mouse consensus
Col16a1 (Collagen alpha-1(XVI) chain): listed by LIANA mouse consensus
Col18a1 (Collagen alpha-1(XVIII) chain): listed by LIANA mouse consensus
Col19a1 (Collagen alpha-1(XIX) chain): listed by LIANA mouse consensus
Col1a1|Col2a1|Col3a1|Col5a1|Col11a1: listed by Baccin 2020; ecm ligand; curators' verdict: correct; PMID 16988024
Col20a1 (Collagen alpha-1(XX) chain): listed by LIANA mouse consensus
Col22a1: listed by LIANA mouse consensus
Col24a1 (Collagen alpha-1(XXIV) chain): listed by LIANA mouse consensus
Col26a1 (Collagen alpha-1(XXVI) chain): listed by LIANA mouse consensus
Col27a1 (Collagen alpha-1(XXVII) chain): listed by LIANA mouse consensus
Col28a1 (Collagen alpha-1(XXVIII) chain): listed by LIANA mouse consensus
Col3a1 (Collagen alpha-1(III) chain): listed by LIANA mouse consensus
Col5a1 (Collagen alpha-1(V) chain): listed by LIANA mouse consensus
Col5a2 (Collagen alpha-2(V) chain): listed by LIANA mouse consensus
Col5a3: listed by LIANA mouse consensus
Col6a4 (Collagen alpha-4(VI) chain): listed by CellChatDB v2; COLLAGEN signalling; ecm-receptor; KEGG: mmu04512
Col7a1 (Collagen alpha-1(VII) chain): listed by LIANA mouse consensus
Col8a1 (Collagen alpha-1(VIII) chain): listed by LIANA mouse consensus
Col8a2 (Collagen alpha-2(VIII) chain): listed by LIANA mouse consensus
Hspg2 (Basement membrane-specific heparan sulfate proteoglycan core protein): listed by Baccin 2020; secreted ligand; curators' verdict: correct
Thbs|Thbs2: listed by Baccin 2020; ecm ligand; curators' verdict: correct; PMID 16988024